Functional roles, each with the reactions it catalyses.

Beta-glucosidase (EC 3.2.1.21)
  rxn00020: H2O + CELB <=> 2 beta-D-Glucose
  rxn00222: H2O + CELB => 2 D-Glucose
  rxn09978: H2O + alpha-Methyl-D-glucoside <=> D-Glucose + Methanol
  rxn09979: H2O + beta-Methylglucoside <=> D-Glucose + Methanol
Glucokinase (EC 2.7.1.2)
  rxn00216: ATP + D-Glucose <=> ADP + H+ + D-glucose-6-phosphate
  rxn01169: ATP + beta-D-Glucose <=> ADP + H+ + beta-D-Glucose 6-phosphate
Glucose-6-phosphate isomerase (EC 5.3.1.9)
  rxn00558: D-glucose-6-phosphate <=> D-fructose-6-phosphate
  rxn01977: D-glucose-6-phosphate <=> beta-D-Glucose 6-phosphate
  rxn02380: beta-D-Glucose 6-phosphate <=> D-fructose-6-phosphate
Fructokinase (EC 2.7.1.4)
  rxn00547: ATP + D-Fructose <=> ADP + H+ + D-fructose-6-phosphate
Maltodextrin glucosidase (EC 3.2.1.20)
  rxn00022: H2O + Maltose => 2 D-Glucose
UDP-glucose dehydrogenase (EC 1.1.1.22)
  rxn00211: H2O + 2 NAD + UDP-glucose <=> 2 NADH + 3 H+ + UDPglucuronate
Sucrose phosphorylase (EC 2.4.1.7)
  rxn00577: Phosphate + Sucrose <=> D-Fructose + Glucose-1-phosphate
UTP--glucose-1-phosphate uridylyltransferase (EC 2.7.7.9)
  rxn00213: UTP + H+ + Glucose-1-phosphate <=> PPi + UDP-glucose
Sucrose-6-phosphate hydrolase (EC 3.2.1.B3)
  rxn01737: H2O + Melitose => D-Fructose + Melibiose
  rxn02760: H2O + 6-Phosphosucrose => D-glucose-6-phosphate + D-Fructose
Phosphoglucomutase (EC 5.4.2.2)
  rxn00704: Glucose-1-phosphate <=> D-glucose-6-phosphate
Glucose-1-phosphate adenylyltransferase (EC 2.7.7.27)
  rxn00695: ATP + H+ + Glucose-1-phosphate <=> PPi + ADPglucose

These steps belong to the SEED subsystem Sucrose Metabolism.
Class: Carbohydrates > Di- and oligosaccharides